Organism: Homo sapiens
Source: PhosphoSitePlus regulatory sites

Modified sites with a known effect (1):
- K42 ubiquitylation: LRPPPPPkSQASAKF | function: protein degradation | process: apoptosis, induced | PMID 38378757

Protein: CEMIP2 (cell migration inducing hyaluronidase 2)
Protein type: Membrane protein, integral
UniProt: Q9UHN6
